3-methylarginine (cpd23425) in ModelSEED biochemistry

formula C7H17N4O2, charge 1, mass 188.0; SMILES CC(CC[NH+]=C(N)N)[C@H]([NH3+])C(=O)[O-]; InChIKey VRWSVIUPXSFVFZ-AKGZTFGVSA-O

MetaCyc CPD-12429

Formed in:
- H+ + 5-Guanidino-3-methyl-2-oxopentanoate + Aminated-Amine-Donors <=> 3-methylarginine + Deaminated-Amine-Donors (rxn21841, EC 2.6.1.-)
- L-Aspartate + 5-Guanidino-3-methyl-2-oxopentanoate <=> Oxaloacetate + 3-methylarginine (rxn48311)
Consumed in:
- ATP + 3-methylarginine + cytosinine <=> ADP + Phosphate + H+ + demethylarginomycin (rxn40926)